# hsa-miR-328-5p

Organism: Homo sapiens
Source: miRTarBase
Content: experimentally tested microRNA to target interactions; genes are those of the organism named

Repressed targets with strong evidence (6):
- ITGB2-AS1 (ITGB2 antisense RNA 1): Immunohistochemistry (IHC), Immunoprecipitaion (IP), Luciferase reporter assay, Western blotting (site CUGUGGCCUGGGUGGGCCUGUGCCCCCCC); PMID 34170494
- HMGA1 (high mobility group AT-hook 1): Immunohistochemistry (IHC), Immunoprecipitaion (IP), Luciferase reporter assay, Western blotting (site CUCCUGCUCCUGCCCCCCA); PMID 34170494
- CD44 (CD44 molecule (IN blood group)): Luciferase reporter assay, qRT-PCR, Western blot; PMID 27923017
- DAB2IP (DAB2 interacting protein): Luciferase reporter assay, Western blotting, qRT-PCR, Flow cytometry; PMID 31776329
- SPON2 (spondin 2): Luciferase reporter assay, Western blotting, qRT-PCR, Immunoprecipitaion (IP), In situ hybridization (site GCAGCCCCTGGGGCCCCCCG); PMID 36153414
- TPTEP1 (TPTE pseudogene 1): Luciferase reporter assay, Western blotting, qRT-PCR; PMID 32323798

Weak evidence from HITS-CLIP, PMID 19536157 (4):
- HSD11B1L (hydroxysteroid 11-beta dehydrogenase 1 like)
- SDK2 (sidekick cell adhesion molecule 2)
- SH3PXD2A (SH3 and PX domains 2A)
- SLFN12 (schlafen family member 12)

Weak evidence from HITS-CLIP, PMID 23313552 (3):
ALPI, EIF2S3, SCAMP3

Weak evidence from HITS-CLIP, PMID 23824327 (8):
- ACOX1 (acyl-CoA oxidase 1)
- ATL3 (atlastin GTPase 3)
- CNBP (CCHC-type zinc finger nucleic acid binding protein)
- MLN (motilin)
- NMNAT2 (nicotinamide nucleotide adenylyltransferase 2)
- PCDHB2 (protocadherin beta 2)
- PHF7 (PHD finger protein 7)
- TRMT9B (tRNA methyltransferase 9B (putative))

Weak evidence from HITS-CLIP, PMID 24906430 (3):
- EP300 (EP300 lysine acetyltransferase)
- ERBB2 (erb-b2 receptor tyrosine kinase 2)
- PYGO1 (pygopus family PHD finger 1)

Weak evidence from HITS-CLIP, PMID 27418678 (1):
TENT4B

Weak evidence from PAR-CLIP, PMID 20371350 (3):
CERS1, KDM6B, ONECUT3

Weak evidence from PAR-CLIP, PMID 21572407 (3):
- RBFOX2 (RNA binding fox-1 homolog 2)
- RPL10 (ribosomal protein L10)
- TNRC18P2 (trinucleotide repeat containing 18 pseudogene 2)

Weak evidence from PAR-CLIP, PMID 22012620 (1):
- HOXA13 (homeobox A13)

Weak evidence from PAR-CLIP, PMID 22100165 (1):
- HOXD9 (homeobox D9)

Weak evidence from PAR-CLIP, PMID 23446348 (2):
BAG5, KHSRP

Weak evidence from PAR-CLIP, PMID 23592263 (45):
- BCL7A (BAF chromatin remodeling complex subunit BCL7A)
- CACNA2D2 (calcium voltage-gated channel auxiliary subunit alpha2delta 2)
- CAVIN1 (caveolae associated protein 1)
- PPP1R14A (protein phosphatase 1 regulatory inhibitor subunit 14A)
- TACC3 (transforming acidic coiled-coil containing protein 3)
- CAPZB (capping actin protein of muscle Z-line subunit beta)
- WWP2 (WW domain containing E3 ubiquitin protein ligase 2)
- MTHFD2 (methylenetetrahydrofolate dehydrogenase (NADP+ dependent) 2, methenyltetrahydrofolate cyclohydrolase)
- LSP1 (lymphocyte specific protein 1)
- WAC (WW domain containing adaptor with coiled-coil)
- PTPRF (protein tyrosine phosphatase receptor type F)
- SLC12A5 (solute carrier family 12 member 5)
- NFIX (nuclear factor I X)
- USP22 (ubiquitin specific peptidase 22)
- RCE1 (Ras converting CAAX endopeptidase 1)
- CSTF2 (cleavage stimulation factor subunit 2)
- PHF12 (PHD finger protein 12)
- POU3F1 (POU class 3 homeobox 1)
- UBALD1 (UBA like domain containing 1)
- MARK2 (microtubule affinity regulating kinase 2)
- LRP3 (LDL receptor related protein 3)
- ZMAT5 (zinc finger matrin-type 5)
- FN3K (fructosamine 3 kinase)
- TULP1 (TUB like protein 1)
- CASKIN1 (CASK interacting protein 1)
- PER3 (period circadian regulator 3)
- MGAT5B (alpha-1,6-mannosylglycoprotein 6-beta-N-acetylglucosaminyltransferase B)
- SLC29A1 (solute carrier family 29 member 1 (Augustine blood group))
- GFER (growth factor, augmenter of liver regeneration)
- MEF2D (myocyte enhancer factor 2D)
- RXRB (retinoid X receptor beta)
- RREB1 (ras responsive element binding protein 1)
- QSOX2 (quiescin sulfhydryl oxidase 2)
- PRX (periaxin)
- VGF (VGF nerve growth factor inducible)
- BCAM (basal cell adhesion molecule (Lutheran blood group))
- TMEM50A (transmembrane protein 50A)
- ZNF385A (zinc finger protein 385A)
- BCL3 (BCL3 transcription coactivator)
- PLEC (plectin)
- RNF41 (ring finger protein 41)
- PISD (phosphatidylserine decarboxylase)
- MTHFSD (methenyltetrahydrofolate synthetase domain containing)
- TXNDC16 (thioredoxin domain containing 16)
- MCRIP1 (MAPK regulated corepressor interacting protein 1)

Weak evidence from PAR-CLIP, PMID 23708386 (1):
- SSTR3 (somatostatin receptor 3)

Weak evidence from PAR-CLIP, PMID 24398324 (4):
NRBP1 CCDC50 GIGYF1 CREB3L2

Weak evidence from PAR-CLIP, PMID 26701625 (30):
CHAC1 PTPN6 RUSF1 FURIN GDI1 NPTXR SOCS7 TCF3 ARL4C CDKN1A ARHGDIA MAP3K3 TFAP4 SFN CRCP CNOT12 COLGALT1 USP12 ZBTB46 RBM28 MRPL44 CD276 MAP1S REXO1 UBTF
MIDN SMTN ZCCHC3 DGCR8 PHLDA3

Weak evidence from PAR-CLIP, PMID 27292025 (8):
DNMT3A, EIF4H, NEURL1, OSTM1, POGLUT3, SALL4, SPCS3, TRIP13
